DR1: innate immunity interactions
Curated in InnateDB. Organism: Homo sapiens.

- DR1 interacts with ELAVL1 (physical association; DR1 rna). anti bait coimmunoprecipitation, epithelial cell, cervical cancer cell line, PMID 19322201
- IRF1 physically interacts with DR1 (physical interaction). chromatin immunoprecipitation assays, epithelial cell, cervical cancer cell line, PMID 15893730; cross-linking study, PMID 15893730